Organism: Escherichia coli K-12

Components:
ptsA (Multiphosphoryl transfer protein 2, UniProt P32670)
frwC (Fructose-like permease IIC component 2, UniProt P32672)
frwD (PTS system fructose-like EIIB component 3, UniProt P32676)
frwB (PTS system fructose-like EIIB component 2, UniProt P69816)

Ligands: D-Fructose (CHEBI:15824)
EC: 2.7.1.202
Rhea reactions: RHEA:49252
Evidence: biological system reconstruction evidence based on inference from background scientific knowledge used in manual assertion (ECO:0005547)
References: PMID 23985145, PMID 7773398, PMID 16339738

Complex: Frw fuctose-like enzyme II complex
Complex Portal accession: CPX-5994
Also called: Fructose PTS permease complex; Fructose permease complex; PTS system fructose-specific EII complex

Involved in the transport of fructose across the cell membrane as part of the phosphoenolpyruvate:sugar phosphotransferase system (PTS). The fructose-specific PTS has no requirement for hpr/ptsH (P0AA04), ptsA/fruA combines a IIA domain with a HPr domain. The frw operon contains two IIB encoding genes (frwB and frwD) rather than duplicated domains on a single polypeptide chains

Properties: The bacterial phosphoenolpyruvate:sugar phosphotransferase system (PTS) couples a phosphorylation cascade to active sugar translocation across the membrane. The first two steps of the PTS involve autophosphorylation of enzyme I (EI, P08839) by phosphoenolpyruvate and subsequent phosphoryl transfer to a histidine phosphocarrier protein (hpr). The phosphoryl group is transferred from HPr to a sugar-specific permease complex. The EII complexes usually consist of three proteins or protein domains, IIA, IIB and IIC, The IIA and IIB proteins are cytoplasmic phosphoryl carrier proteins or protein domains while the membrane-embedded IIC proteins/domains catalyze sugar phosphorylation concomitantly with sugar uptake into the cytoplasm.

Gene Ontology: fructose import across plasma membrane (GO:1990539); fructose binding (GO:0070061); transmembrane transporter complex (GO:1902495); phosphoenolpyruvate-dependent sugar phosphotransferase system (GO:0009401); protein-phosphocysteine-D-fructose-phosphotransferase system transporter activity (GO:0090582); protein-N(PI)-phosphohistidine-fructose phosphotransferase system transporter activity (GO:0022877)